EC 1.14.14.9, 4-hydroxyphenylacetate 3-monooxygenase (SABIO-RK enzyme)
Class: Oxidoreductases > Acting on paired donors with incorporation of molecular oxygen > With reduced flavin or flavoprotein as one donor, and incorporation of one atom of oxygen

Reactions measured:
- NADH + H+ + O2 + 4-Hydroxyphenylacetate <-> NAD+ + H2O + 3,4-Dihydroxyphenylacetate